# Idazoxan
KEGG compound C10968

Properties:
  Formula: C11H12N2O2
  Exact mass: 204.0899
  Mol weight: 204.2252

Cross-references:
  CAS: 79944-58-4
  PubChem: 13151
  ChEBI: 5862
  NIKKAJI: J33.875C
